Ripk2: innate immunity interactions
Curated in InnateDB. Organism: Mus musculus.

- Complex of 3 interactors (physical association). anti bait coimmunoprecipitation, macrophage, bone marrow, PMID 21552281
- Complex of 4 interactors (physical association). anti bait coimmunoprecipitation, macrophage, bone marrow, PMID 21552281
- Deubiquitination reaction involving Ripk2 and Tnfaip3 (deubiquitination; Tnfaip3 as enzyme, Ripk2 as enzyme target). deubiquitination reaction, PMID 18342009
- Ripk2 interacts with Card9 (physical association). coimmunoprecipitation, kidney cell line, PMID 17486093
- Ripk2 interacts with Nod2 (physical association). anti tag coimmunoprecipitation, macrophage, ascites, PMID 18775659
- Ripk2 physically interacts with Map3k7 (physical interaction). coimmunoprecipitation, macrophage, ascites, PMID 17947236
- Ripk2 physically interacts with Traf6 (physical interaction). coimmunoprecipitation, macrophage, ascites, PMID 17947236
- Ubiquitination reaction involving Ripk2 and Ube2n (ubiquitination; Ripk2 as enzyme target, Ube2n as enzyme). rna interference, macrophage, ascites, PMID 17947236